Relations of Homo sapiens KIT in INOH, through Pathway Commons
Pathway Commons derived these pairs by rule from the database's reactions. Any PMIDs belong to those reactions, and may not test the pair. Where INOH names a whole class, such as kinases, every member is listed, tested or not.

KIT changes the state of AKT1 [PMID 1374684, 1381348, 2466336, 2833705, 7543144, 7624799 and 118 more]; AKT2 [PMID 1374684, 1381348, 2466336, 2833705, 7543144, 7624799 and 123 more]; AKT3 [PMID 1374684, 1381348, 2466336, 2833705, 7543144, 7624799 and 118 more].
KIT controls phosphorylation of AKT1 [PMID 15996891, 16303314]; AKT2 [PMID 15996891, 16303314]; AKT3 [PMID 15996891, 16303314].